Pathway: L-isoleucine biosynthesis
Organism: Hydrogenovibrio crunogenus (strain DSM 25203 / XCL-2) (Thiomicrospira crunogena)

Class: Amino-acid biosynthesis

Sub-pathway: L-isoleucine from 2-oxobutanoate
Step 2 of 4: Ketol-acid reductoisomerase (NADP(+)), gene ilvC (Tcr_0636), UniProt Q31HZ1, EC 1.1.1.86
  (2R)-2,3-dihydroxy-3-methylbutanoate + NADP(+) = (2S)-2-acetolactate + NADPH + H(+) [RHEA:22068]
  (2R,3R)-2,3-dihydroxy-3-methylpentanoate + NADP(+) = (S)-2-ethyl-2-hydroxy-3-oxobutanoate + NADPH + H(+) [RHEA:13493]
  Cofactors: Mg(2+)
  Function: Involved in the biosynthesis of branched-chain amino acids (BCAA). Catalyzes an alkyl-migration followed by a ketol-acid reduction of (S)-2-acetolactate (S2AL) to yield (R)-2,3-dihydroxy-isovalerate. In the isomerase reaction, S2AL is rearranged via a Mg-dependent methyl migration to produce 3-hydroxy-3-methyl-2-ketobutyrate (HMKB). In the reductase reaction, this 2-ketoacid undergoes a metal-dependent reduction by NADPH to yield (R)-2,3-dihydroxy-isovalerate.
  Evidence for the pathway: by sequence model
Step 3 of 4: Dihydroxy-acid dehydratase, gene ilvD (Tcr_0599), UniProt Q31I28, EC 4.2.1.9
  (2R)-2,3-dihydroxy-3-methylbutanoate => 3-methyl-2-oxobutanoate + H2O [RHEA:24809]
  (2R,3R)-2,3-dihydroxy-3-methylpentanoate => (S)-3-methyl-2-oxopentanoate + H2O [RHEA:27694]
  Cofactors: [2Fe-2S] cluster, Mg(2+)
  Evidence for the pathway: by sequence model
